A lipid-related gene of Arabidopsis thaliana (LIPID MAPS Proteome Database).

Function: Ubiquitin-like modifier involved in cytoplasm to vacuole transport (Cvt) vesicles and autophagosomes formation. May mediate the delivery of the vesicles and autophagosomes to the vacuole via the microtubule cytoskeleton (By similarity). {ECO:0000250}.
Ptm: The C-terminal 5 residues are removed by ATG4 to expose Gly- 117 at the C-terminus. This Gly-117 forms then a thioester bond with the 'Cys-558' of ATG7 (E1-like activating enzyme) before being transferred to the 'Cys-258' of ATG3 (the specific E2 conjugating enzyme), in order to be finally amidated with phosphatidylethanolamine. This lipid modification anchors ATG8 to autophagosomes (By similarity). {ECO:0000250}.
Similarity: Belongs to the ATG8 family. {ECO:0000305}.
Subcellular Location: Cytoplasmic vesicle, cvt vesicle membrane {ECO:0000250}; Lipid-anchor {ECO:0000250}. Cytoplasmic vesicle, autophagosome membrane {ECO:0000250}; Lipid-anchor {ECO:0000250}. Vacuole membrane {ECO:0000250}; Lipid-anchor {ECO:0000250}. Cytoplasm, cytoskeleton {ECO:0000250}. Note=Membrane-associated through a lipid anchor. {ECO:0000250}.
Subunit: Interacts with ATG4. {ECO:0000250}.
Tissue Specificity: Contitutively expressed. {ECO:0000269 PubMed:15494556}.
KEGG pathways: Regulation of autophagy
GO process: autophagy (IEA); protein transport (IEA)
GO component: cytoplasmic vesicle (IEA); membrane (IEA); microtubule (IEA); vacuole (IEA)
Domains: Autophagy protein Atg8 ubiquitin like; Ubiquitin-related domain

Name of this entry: ATG8B, autophagy-related protein 8b (Arabidopsis thaliana).